Reactions and enzymes of one metabolic pathway
1. 5,6,7,8-tetrahydromonapterin + NADP+ = 7,8-dihydromonapterin + NADPH + H+
   enzyme: pteridine reductase (EC 1.5.1.33); 6,7-dihydropteridine reductase (EC 1.5.1.34) [Homo sapiens QDPR; Mus musculus Qdpr; Escherichia coli K-12 nfsB]; dihydromonapterin reductase (EC 1.5.1.50) [Escherichia coli K-12 folM]
   note: natural substrates
   ids: MetaCyc RXN0-6367; BRENDA BR51347
2. 7,8-dihydromonapterin triphosphate + H2O = H+ + 7,8-dihydromonapterin + phosphate
   enzyme: no enzyme assigned
   note: natural substrates
   ids: MetaCyc RXN0-6368
3. GTP + H2O = formate + 7,8-dihydroneopterin 3'-triphosphate
   enzyme: GTP cyclohydrolase I (EC 3.5.4.16) [Homo sapiens GCH1; Mus musculus Gch1; Saccharomyces cerevisiae S288C FOL2; Escherichia coli K-12 folE; Arabidopsis thaliana GCH1; Bacillus subtilis subsp. subtilis str. 168 folE, folE2]
   note: four-step reaction (see R00428+R05046+R05048+R04639); natural substrates
   ids: KEGG R00424; MetaCyc GTP-CYCLOHYDRO-I-RXN; SABIO-RK 9177; BRENDA BR22737
4. 7,8-dihydroneopterin 3'-triphosphate = 7,8-dihydromonapterin 3'-triphosphate
   enzyme: dihydroneopterin triphosphate 2'-epimerase (EC 5.1.99.7) [Escherichia coli K-12 folX]; 7,8-dihydroneopterin epimerase (EC 5.1.99.8) [Escherichia coli K-12 folB]
   note: natural substrates
   ids: MetaCyc H2NTPEPIM-RXN; SABIO-RK 15713; BRENDA BR51427
Gene names in square brackets are Swiss-Prot proteins with that EC number.

Pathway: tetrahydromonapterin biosynthesis (MetaCyc pathway; reactions matched in BKMS-react)